MNXR152003: UDP-N-acetylmuramate-alanine ligase

Reaction: L-alanine (MNXM1105732) + UDP-N-acetyl-alpha-D-muramate (MNXM1107410) + ATP (MNXM3) = ADP (MNXM40333) + UDP-N-acetyl-alpha-D-muramoyl-L-alanine (MNXM732162) + phosphate (MNXM9) + H2O (WATER)
Not balanced or not checked.
Compounds:
- L-alanine (MNXM1105732; chebi:57972), C3H7NO2, charge 0, SMILES C[C@H]([NH3+])C(=O)[O-]
- UDP-N-acetyl-alpha-D-muramate (MNXM1107410; chebi:70757), C20H28N3O19P2, charge -3, SMILES CC(=O)N[C@H]1[C@@H](OP(=O)([O-])OP(=O)([O-])OC[C@H]2O[C@@H](N3C=CC(=O)NC3=O)[C@H](O)[C@@H]2O)O[C@H](CO)[C@@H](O)[C@@H]1O[C@H](C)C(=O)[O-]
- ATP (MNXM3; chebi:30616), C10H12N5O13P3, charge -4, SMILES NC1=NC=NC2=C1N=CN2[C@@H]1O[C@H](COP(=O)([O-])OP(=O)([O-])OP(=O)([O-])[O-])[C@@H](O)[C@H]1O
- ADP (MNXM40333; chebi:456216), C10H12N5O10P2, charge -3, SMILES NC1=NC=NC2=C1N=CN2[C@@H]1O[C@H](COP(=O)([O-])OP(=O)([O-])[O-])[C@@H](O)[C@H]1O
- UDP-N-acetyl-alpha-D-muramoyl-L-alanine (MNXM732162; chebi:83898), C23H33N4O20P2, charge -3, SMILES CC(=O)N[C@H]1[C@@H](OP(=O)([O-])OP(=O)([O-])OC[C@H]2O[C@@H](N3C=CC(=O)NC3=O)[C@H](O)[C@@H]2O)O[C@H](CO)[C@@H](O)[C@@H]1O[C@H](C)C(=O)N[C@@H](C)C(=O)[O-]
- phosphate (MNXM9; chebi:43474), HO4P, charge -2, SMILES [H]OP(=O)([O-])[O-]
- H2O (WATER; mnx:WATER), H2O, charge 0, SMILES [H]O[H]

The same reaction in each source database:
- ModelSEED rxn11251 (UDP-N-acetylmuramate-alanine ligase; rll_263): ATP + L-Alanine + UDP-MurNAc = H2O + ADP + Phosphate + UDP-N-acetylmuramoyl-L-alanine
